Butanoyl-CoA + Acceptor = Crotonoyl-CoA + Reduced acceptor ( Butanoate metabolism )

Organism: Homo sapiens
Source: INOH (Pathway Commons 12) MI0035321

Steps:

(1) Oxidation/reduction
Acceptor + Butanoyl-CoA <=> Crotonoyl-CoA + Reduced acceptor
Location: cell
Enzyme or catalyst: ACADS
Where:
  Butanoyl-CoA = butyryl-CoA
  Reduced acceptor = hydrogen donor
Follows, from another pathway: (S)-3-Hydroxy-butanoyl-CoA = Crotonoyl-CoA + H2O ( Butanoate metabolism )

Participating genes (1): ACADS